7-hydroxy-D4-neuroprostane (Homo sapiens): relations recorded in Recon X
These relations were computed from reaction records, so a cited paper may support only one of the underlying steps.

7-hydroxy-D4-neuroprostane is produced from L-ascorbate [PMID 10694406, 12088281].
7-hydroxy-D4-neuroprostane is used to produce L-ascorbate [PMID 10694406, 12088281].
7-hydroxy-D4-neuroprostane reacts with dehydroascorbide(1-) [PMID 10694406, 12088281].